Pathway figure: Sleep specific effects on protein processing and the unfolded protein response
Paper: Sleep is not just for the brain: transcriptional responses to sleep in peripheral tissues. Ron C Anafi, et al. BMC Genomics. 2013;14:362-362. PMC3701596, F3
Candidate Homo sapiens genes, from OCR of the figure and alias matching: COPE, VIP, HLA-DRB1, SVIP, 100187907, ATF6, HP, ATF4, UBA2

Caption: Sleep specific effects on protein processing and the unfolded protein response. KEGG Pathway diagram depicting protein processing in the endoplasmic reticulum. Sleep repressed genes common to both tissues are colored maroon. Sleep repressed genes in the heart (or lung) alone are colored orange (or yellow).
